MNXR170040: tRNA-dihydrouridine(20a/20b) synthase [NAD(P)(+)]

Reaction: uridine(20a) in tRNA (MNXM1090661) + NADH (MNXM10) = 5,6-dihydrouridine(20a) in tRNA (MNXM1090662) + NAD(+) (MNXM8)
Not balanced or not checked.
EC numbers: 1.3.1.90 (tRNA-dihydrouridine(20a/20b) synthase [NAD(P)(+)])

The same reaction in each source database:
- Rhea 53348: 5,6-dihydrouridine(20a) in tRNA + NAD(+) = uridine(20a) in tRNA + NADH + H(+)
